Protein sumoylation in Xenopus tropicalis (Western clawed frog) (Silurana tropicalis)

Class: Protein modification

Member: SUMO-activating enzyme subunit 1, gene sae1, UniProt Q28DS0
  Location: Nucleus
  Function: The heterodimer acts as an E1 ligase for sumo1, sumo2, and sumo3. It mediates ATP-dependent activation of sumo proteins followed by formation of a thioester bond between a sumo protein and a conserved active site cysteine residue on uba2/sae2 (By similarity).
Member: SUMO-activating enzyme subunit 2, gene uba2, UniProt Q28GH3, EC 2.3.2.-
  Location: Cytoplasm. Nucleus
  Function: The heterodimer acts as an E1 ligase for sumo1, sumo2, and sumo3. It mediates ATP-dependent activation of sumo proteins followed by formation of a thioester bond between a sumo protein and a conserved active site cysteine residue on uba2/sae2 (By similarity).
Member: SUMO-conjugating enzyme UBC9, gene ube2i, UniProt Q28CQ4, EC 2.3.2.-
  Location: Nucleus
  Function: Accepts the ubiquitin-like proteins sumo1, sumo2 and sumo3 from the uble1a-uble1b E1 complex and catalyzes their covalent attachment to other proteins with the help of an E3 ligase such as ranbp2 or cbx4. Essential for nuclear architecture and chromosome segregation.
